ModelSEED biochemistry: reactions without an EC number (Published Model) (part 6 of 8)

1253 reactions.

4 NADPH + O2 + Oxidizedferredoxin + Monogalactosyldiacylglycerol (1-(9Z,12Z)-octadecadienoyl,2-hexadecanoyl, 18:2(9Z,12Z)/16:0) <=> 2 H2O + 4 NADP + Reducedferredoxin + Monogalactosyldiacylglycerol (1-(9Z,12Z,15Z)-octadecatrienoyl,2-hexadecanoyl, 18:3(9Z,12Z,15Z)/16:0)
  omega-3 desaturase (18:3(9Z,12Z,15Z)/16:0) (MGDG), rxn34980; not balanced as written (CPDFORMERROR)
4 NADPH + O2 + Oxidizedferredoxin + Monogalactosyldiacylglycerol (1-(9Z,12Z)-octadecadienoyl,2-(7Z,10Z)-hexadecadienoyl, 18:2(9Z,12Z)/16:2(7Z,10Z)) <=> 2 H2O + 4 NADP + Reducedferredoxin + Monogalactosyldiacylglycerol (1-(9Z,12Z,15Z)-octadecatrienoyl,2-(7Z,10Z)-hexadecadienoyl, 18:3(9Z,12Z,15Z)/16:2(7Z,10Z))
  omega-3 desaturase (18:3(9Z,12Z,15Z)/16:2(7Z,10Z)) (MGDG), rxn34981; not balanced as written (CPDFORMERROR)
4 NADPH + O2 + Oxidizedferredoxin + Monogalactosyldiacylglycerol (1-(9Z,12Z)-octadecadienoyl,2-(4Z,7Z,10Z)-hexadecatrienoyl, 18:2(9Z,12Z)/16:3(4Z,7Z,10Z)) <=> 2 H2O + 4 NADP + Reducedferredoxin + Monogalactosyldiacylglycerol (1-(9Z,12Z,15Z)-octadecatrienoyl,2-(4Z,7Z,10Z)-hexadecatrienoyl, 18:3(9Z,12Z,15Z)/16:3(4Z,7Z,10Z))
  omega-3 desaturase (18:3(9Z,12Z,15Z)/16:3(4Z,7Z,10Z)) (MGDG), rxn34982; not balanced as written (CPDFORMERROR)
4 NADPH + O2 + Oxidizedferredoxin + Monogalactosyldiacylglycerol (1-(9Z,12Z)-octadecadienoyl,2-(7Z,10Z,13Z)-hexadecatrienoyl, 18:2(9Z,12Z)/16:3(7Z,10Z,13Z)) <=> 2 H2O + 4 NADP + Reducedferredoxin + Monogalactosyldiacylglycerol (1-(9Z,12Z,15Z)-octadecatrienoyl,2-(7Z,10Z,13Z)-hexadecatrienoyl, 18:3(9Z,12Z,15Z)/16:3(7Z,10Z,13Z))
  omega-3 desaturase (18:3(9Z,12Z,15Z)/16:3(7Z,10Z,13Z)) (MGDG), rxn34983; not balanced as written (CPDFORMERROR)
4 NADPH + O2 + Oxidizedferredoxin + Monogalactosyldiacylglycerol (1-(9Z,12Z,15Z)-octadecatrienoyl,2-(7Z,10Z)-hexadecadienoyl, 18:3(9Z,12Z,15Z)/16:2(7Z,10Z)) <=> 2 H2O + 4 NADP + Reducedferredoxin + Monogalactosyldiacylglycerol (1-(9Z,12Z,15Z)-octadecatrienoyl,2-(7Z,10Z,13Z)-hexadecatrienoyl, 18:3(9Z,12Z,15Z)/16:3(7Z,10Z,13Z))
  omega-3 desaturase (18:3(9Z,12Z,15Z)/16:3(7Z,10Z,13Z)) (MGDG), rxn34984; not balanced as written (CPDFORMERROR)
4 NADPH + O2 + Oxidizedferredoxin + Monogalactosyldiacylglycerol (1-(9Z,12Z)-octadecadienoyl,2-(4Z,7Z,10Z,13Z)-hexadecatetraenoyl, 18:2(9Z,12Z)/16:4(4Z,7Z,10Z,13Z)) <=> 2 H2O + 4 NADP + Reducedferredoxin + Monogalactosyldiacylglycerol (1-(9Z,12Z,15Z)-octadecatrienoyl,2-(4Z,7Z,10Z,13Z)-hexadecatetraenoyl, 18:3(9Z,12Z,15Z)/16:4(4Z,7Z,10Z,13Z))
  omega-3 desaturase (18:3(9Z,12Z,15Z)/16:4(4Z,7Z,10Z,13Z)) (MGDG), rxn34985; not balanced as written (CPDFORMERROR)
4 NADPH + O2 + Oxidizedferredoxin + Monogalactosyldiacylglycerol (1-(9Z,12Z,15Z)-octadecatrienoyl,2-(7Z,10Z,13Z)-hexadecatrienoyl, 18:3(9Z,12Z,15Z)/16:3(7Z,10Z,13Z)) <=> 2 H2O + 4 NADP + Reducedferredoxin + Monogalactosyldiacylglycerol (1-(9Z,12Z,15Z)-octadecatrienoyl,2-(4Z,7Z,10Z,13Z)-hexadecatetraenoyl, 18:3(9Z,12Z,15Z)/16:4(4Z,7Z,10Z,13Z))
  omega-3 desaturase (18:3(9Z,12Z,15Z)/16:4(4Z,7Z,10Z,13Z)) (MGDG), rxn34986; not balanced as written (CPDFORMERROR)
4 NADPH + O2 + Oxidizedferredoxin + Monogalactosyldiacylglycerol (1-(9Z)-octadecenoyl,2-(7Z)-hexadecenoyl, 18:1(9Z)/16:1(7Z)) <=> 2 H2O + 4 NADP + Reducedferredoxin + Monogalactosyldiacylglycerol (1-(9Z)-octadecenoyl,2-(7Z,10Z)-hexadecadienoyl, 18:1(9Z)/16:2(7Z,10Z))
  omega-6 desaturase (18:1(9Z)/16:2(7Z,10Z)) (MGDG), rxn34987; not balanced as written (CPDFORMERROR)
4 NADPH + O2 + Oxidizedferredoxin + Monogalactosyldiacylglycerol (1-(9Z)-octadecenoyl,2-hexadecanoyl, 18:1(9Z)/16:0) <=> 2 H2O + 4 NADP + Reducedferredoxin + Monogalactosyldiacylglycerol (1-(9Z,12Z)-octadecadienoyl,2-hexadecanoyl, 18:2(9Z,12Z)/16:0)
  omega-6 desaturase (18:2(9Z,12Z)/16:0) (MGDG), rxn34988; not balanced as written (CPDFORMERROR)
4 NADPH + O2 + Oxidizedferredoxin + Monogalactosyldiacylglycerol (1-(9Z)-octadecenoyl,2-(7Z)-hexadecenoyl, 18:1(9Z)/16:1(7Z)) <=> 2 H2O + 4 NADP + Reducedferredoxin + Monogalactosyldiacylglycerol (1-(9Z,12Z)-octadecadienoyl,2-(7Z)-hexadecenoyl, 18:2(9Z,12Z)/16:1(7Z))
  omega-6 desaturase (18:2(9Z,12Z)/16:1(7Z)) (MGDG), rxn34989; not balanced as written (CPDFORMERROR)
4 NADPH + O2 + Oxidizedferredoxin + Monogalactosyldiacylglycerol (1-(9Z)-octadecenoyl,2-(9Z)-hexadecenoyl, 18:1(9Z)/16:1(9Z)) <=> 2 H2O + 4 NADP + Reducedferredoxin + Monogalactosyldiacylglycerol (1-(9Z,12Z)-octadecadienoyl,2-(9Z)-hexadecenoyl, 18:2(9Z,12Z)/16:1(9Z))
  omega-6 desaturase (18:2(9Z,12Z)/16:1(9Z)) (MGDG), rxn34990; not balanced as written (CPDFORMERROR)
4 NADPH + O2 + Oxidizedferredoxin + Monogalactosyldiacylglycerol (1-(9Z)-octadecenoyl,2-(7Z,10Z)-hexadecadienoyl, 18:1(9Z)/16:2(7Z,10Z)) <=> 2 H2O + 4 NADP + Reducedferredoxin + Monogalactosyldiacylglycerol (1-(9Z,12Z)-octadecadienoyl,2-(7Z,10Z)-hexadecadienoyl, 18:2(9Z,12Z)/16:2(7Z,10Z))
  omega-6 desaturase (18:2(9Z,12Z)/16:2(7Z,10Z)) (MGDG), rxn34991; not balanced as written (CPDFORMERROR)
4 NADPH + O2 + Oxidizedferredoxin + Monogalactosyldiacylglycerol (1-(9Z,12Z)-octadecadienoyl,2-(7Z)-hexadecenoyl, 18:2(9Z,12Z)/16:1(7Z)) <=> 2 H2O + 4 NADP + Reducedferredoxin + Monogalactosyldiacylglycerol (1-(9Z,12Z)-octadecadienoyl,2-(7Z,10Z)-hexadecadienoyl, 18:2(9Z,12Z)/16:2(7Z,10Z))
  omega-6 desaturase (18:2(9Z,12Z)/16:2(7Z,10Z)) (MGDG), rxn34992; not balanced as written (CPDFORMERROR)
4 NADPH + O2 + Oxidizedferredoxin + Monogalactosyldiacylglycerol (1-(9Z)-octadecenoyl,2-(7Z,10Z,13Z)-hexadecatrienoyl, 18:1(9Z)/16:3(7Z,10Z,13Z)) <=> 2 H2O + 4 NADP + Reducedferredoxin + Monogalactosyldiacylglycerol (1-(9Z,12Z)-octadecadienoyl,2-(7Z,10Z,13Z)-hexadecatrienoyl, 18:2(9Z,12Z)/16:3(7Z,10Z,13Z))
  omega-6 desaturase (18:2(9Z,12Z)/16:3(7Z,10Z,13Z)) (MGDG), rxn34993; not balanced as written (CPDFORMERROR)
4 NADPH + O2 + Oxidizedferredoxin + Monogalactosyldiacylglycerol (1-(9Z)-octadecenoyl,2-(4Z,7Z,10Z,13Z)-hexadecatetraenoyl, 18:1(9Z)/16:4(4Z,7Z,10Z,13Z)) <=> 2 H2O + 4 NADP + Reducedferredoxin + Monogalactosyldiacylglycerol (1-(9Z,12Z)-octadecadienoyl,2-(4Z,7Z,10Z,13Z)-hexadecatetraenoyl, 18:2(9Z,12Z)/16:4(4Z,7Z,10Z,13Z))
  omega-6 desaturase (18:2(9Z,12Z)/16:4(4Z,7Z,10Z,13Z)), rxn34994; not balanced as written (CPDFORMERROR)
H2O + 1-hexadecanoyl,2-(11Z)-octadecenoyl-sn-glycerol 3-phosphate <=> Phosphate + 1,2-Diacyl-sn-glycerol (1-hexadecanoyl,2-(11Z)-octadecenoyl, 16:0/18:1(11Z))
  phosphatidate phosphatase (16:0/18:1(11Z)), rxn34995; not balanced as written (CPDFORMERROR)
H2O + 1-Hexadecanoyl-2-(9Z-octadecenoyl)-sn-glycero-3-phosphate <=> Phosphate + 1,2-Diacyl-sn-glycerol (1-hexadecanoyl,2-(9Z)-octadecenoyl, 16:0/18:1(9Z))
  phosphatidate phosphatase (16:0/18:1(9Z)), rxn34996; not balanced as written (CPDFORMERROR)
H2O + 1-Hexadecanoyl-2-(9Z-octadecenoyl)-sn-glycero-3-phosphate <=> Phosphate + 1,2-Diacyl-sn-glycerol (1-hexadecanoyl,2-(9Z)-octadecenoyl, 16:0/18:1(9Z))
  phosphatidate phosphatase (16:0/18:1(9Z)), chloroplast, rxn34997; also called phosphatidate phosphatase (16:0/18:1(9Z)); not balanced as written (CPDFORMERROR); obsolete duplicate of rxn34996
H2O + 1-octadecanoyl,2-(9Z)-octadecenoyl-sn-glycerol 3-phosphate <=> Phosphate + 1,2-Diacyl-sn-glycerol (1-octadecanoyl,2-(9Z)-octadecenoyl, 18:0/18:1(9Z))
  phosphatidate phosphatase (18:0/18:1(9Z)), rxn34999; not balanced as written (CPDFORMERROR)
H2O + 1-octadecanoyl,2-(9Z)-octadecenoyl-sn-glycerol 3-phosphate <=> Phosphate + 1,2-Diacyl-sn-glycerol (1-octadecanoyl,2-(9Z)-octadecenoyl, 18:0/18:1(9Z))
  phosphatidate phosphatase (18:0/18:1(9Z)), chloroplast, rxn35000; also called phosphatidate phosphatase (18:0/18:1(9Z)); not balanced as written (CPDFORMERROR); obsolete duplicate of rxn34999
H2O + 1-(11Z)-octadecenoyl,2-(11Z)-octadecenoyl-sn-glycerol 3-phosphate <=> Phosphate + 1,2-Diacyl-sn-glycerol (1,2-di-(11Z)-octadecenoyl, 18:1(11Z)/18:1(11Z))
  phosphatidate phosphatase (18:1(11Z)/18:1(11Z)), rxn35001; not balanced as written (CPDFORMERROR)
H2O + 1-(11Z)-octadecenoyl,2-hexadecanoyl-sn-glycerol 3-phosphate <=> Phosphate + 1,2-Diacyl-sn-glycerol (1-(11Z)-octadecenoyl,2-hexadecanoyl, 18:1(11Z)/16:0)
  phosphatidate phosphatase (18:1(11Z)/16:0), rxn35002; not balanced as written (CPDFORMERROR)
H2O + 1-(11Z)-octadecenoyl,2-(9Z)-octadecenoyl-sn-glycerol 3-phosphate <=> Phosphate + 1,2-Diacyl-sn-glycerol (1-(11Z)-octadecenoyl,2-(9Z)-octadecenoyl, 18:1(11Z)/18:1(9Z))
  phosphatidate phosphatase (18:1(11Z)/18:1(9Z)), rxn35003; not balanced as written (CPDFORMERROR)
H2O + 1-(11Z)-octadecenoyl,2-(9Z)-octadecenoyl-sn-glycerol 3-phosphate <=> Phosphate + 1,2-Diacyl-sn-glycerol (1-(11Z)-octadecenoyl,2-(9Z)-octadecenoyl, 18:1(11Z)/18:1(9Z))
  phosphatidate phosphatase (18:1(11Z)/18:1(9Z)), chloroplast, rxn35004; also called phosphatidate phosphatase (18:1(11Z)/18:1(9Z)); not balanced as written (CPDFORMERROR); obsolete duplicate of rxn35003
H2O + 1-(9Z)-octadecenoyl,2-hexadecanoyl-sn-glycerol 3-phosphate <=> Phosphate + 1,2-Diacyl-sn-glycerol (1-(9Z)-octadecenoyl,2-hexadecanoyl, 18:1(9Z)/16:0)
  phosphatidate phosphatase (18:1(9Z)/16:0), rxn35005; not balanced as written (CPDFORMERROR)
H2O + 1-(9Z)-octadecenoyl,2-(9Z)-hexadecenoyl-sn-glycerol 3-phosphate <=> Phosphate + 1,2-Diacyl-sn-glycerol (1-(9Z)-octadecenoyl,2-(9Z)-hexadecenoyl, 18:1(9Z)/16:1(9Z))
  phosphatidate phosphatase (18:1(9Z)/16:1(9Z)), rxn35006; not balanced as written (CPDFORMERROR)
H2O + 1-(9Z)-octadecenoyl,2-(11Z)-octadecenoyl-sn-glycerol 3-phosphate <=> Phosphate + 1,2-Diacyl-sn-glycerol (1-(9Z)-octadecenoyl,2-(11Z)-octadecenoyl, 18:1(9Z)/18:1(11Z))
  phosphatidate phosphatase (18:1(9Z)/18:1(11Z)), rxn35007; not balanced as written (CPDFORMERROR)
H2O + 1-(9Z)-octadecenoyl,2-(11Z)-octadecenoyl-sn-glycerol 3-phosphate <=> Phosphate + 1,2-Diacyl-sn-glycerol (1-(9Z)-octadecenoyl,2-(11Z)-octadecenoyl, 18:1(9Z)/18:1(11Z))
  phosphatidate phosphatase (18:1(9Z)/18:1(11Z)), chloroplast, rxn35008; also called phosphatidate phosphatase (18:1(9Z)/18:1(11Z)); not balanced as written (CPDFORMERROR); obsolete duplicate of rxn35007
H2O + 1,2-di-(9Z)-octadecenoyl-sn-glycerol 3-phosphate <=> Phosphate + 1,2-Diacyl-sn-glycerol (1,2-di-(9Z)-octadecenoyl, 18:1(9Z)/18:1(9Z))
  phosphatidate phosphatase (18:1(9Z)/18:1(9Z)), rxn35009; not balanced as written (CPDFORMERROR)
H2O + 1,2-di-(9Z)-octadecenoyl-sn-glycerol 3-phosphate <=> Phosphate + 1,2-Diacyl-sn-glycerol (1,2-di-(9Z)-octadecenoyl, 18:1(9Z)/18:1(9Z))
  phosphatidate phosphatase (18:1(9Z)/18:1(9Z)), chloroplast, rxn35010; also called phosphatidate phosphatase (18:1(9Z)/18:1(9Z)); not balanced as written (CPDFORMERROR); obsolete duplicate of rxn35009
2 NADH + O2 + 2 H+ + phosphatidylethanolamine (18:0/18:2(9Z,12Z)) <=> 2 H2O + 2 NAD + phosphatidylethanolamine (18:0/18:3(5Z,9Z,12Z))
  delta5 desaturase (18:0/18:3(5Z,9Z,12Z)), rxn35011; not balanced as written (CPDFORMERROR)
2 NADH + O2 + 2 H+ + phosphatidylethanolamine (18:1(11Z)/18:2(9Z,12Z)) <=> 2 H2O + 2 NAD + phosphatidylethanolamine (18:1(11Z)/18:3(5Z,9Z,12Z))
  delta5 desaturase (18:1(11Z)/18:3(5Z,9Z,12Z)) (PE), rxn35012; not balanced as written (CPDFORMERROR)
2 NADH + O2 + 2 H+ + phosphatidylethanolamine (18:1(9Z)/18:2(9Z,12Z)) <=> 2 H2O + 2 NAD + phosphatidylethanolamine (18:1(9Z)/18:3(5Z,9Z,12Z))
  delta5 desaturase (18:1(9Z)/18:3(5Z,9Z,12Z)) (PE), rxn35013; not balanced as written (CPDFORMERROR)
2 NADH + O2 + 2 H+ + phosphatidylethanolamine (18:0/18:1(9Z)) <=> 2 H2O + 2 NAD + phosphatidylethanolamine (18:0/18:2(9Z,12Z))
  oleate desaturase (18:0/18:2(9Z,12Z)), rxn35014; not balanced as written (CPDFORMERROR)
2 NADH + O2 + 2 H+ + phosphatidylethanolamine (18:0/18:3(5Z,9Z,12Z)) <=> 2 H2O + 2 NAD + phosphatidylethanolamine (18:0/18:4(5Z,9Z,12Z,15Z))
  linoleate desaturase (18:0/18:4(5Z,9Z,12Z,15Z)), rxn35015; not balanced as written (CPDFORMERROR)
2 NADH + O2 + 2 H+ + phosphatidylethanolamine (18:1(11Z)/18:1(9Z)) <=> 2 H2O + 2 NAD + phosphatidylethanolamine (18:1(11Z)/18:2(9Z,12Z))
  oleate desaturase (18:1(11Z)/18:2(9Z,12Z)) (PE), rxn35016; not balanced as written (CPDFORMERROR)
2 NADH + O2 + 2 H+ + phosphatidylethanolamine (18:1(11Z)/18:3(5Z,9Z,12Z)) <=> 2 H2O + 2 NAD + phosphatidylethanolamine (18:1(11Z)/18:4(5Z,9Z,12Z,15Z))
  linoleate desaturase (18:1(11Z)/18:4(5Z,9Z,12Z,15Z)) (PE), rxn35017; not balanced as written (CPDFORMERROR)
2 NADH + O2 + 2 H+ + phosphatidylethanolamine (18:1(9Z)/18:1(9Z)) <=> 2 H2O + 2 NAD + phosphatidylethanolamine (18:1(9Z)/18:2(9Z,12Z))
  oleate desaturase (18:1(9Z)/18:2(9Z,12Z)) (PE), rxn35018; not balanced as written (CPDFORMERROR)
2 NADH + O2 + 2 H+ + phosphatidylethanolamine (18:1(9Z)/18:3(5Z,9Z,12Z)) <=> 2 H2O + 2 NAD + phosphatidylethanolamine (18:1(9Z)/18:4(5Z,9Z,12Z,15Z))
  linoleate desaturase (18:1(9Z)/18:4(5Z,9Z,12Z,15Z)) (PE), rxn35019; not balanced as written (CPDFORMERROR)
2 NADH + O2 + 2 H+ + phosphatidylethanolamine (18:1(9Z)/18:3(5Z,9Z,12Z)) <=> 2 H2O + 2 NAD + phosphatidylethanolamine (18:2(9Z,12Z)/18:3(5Z,9Z,12Z))
  oleate desaturase (18:2(9Z,12Z)/18:3(5Z,9Z,12Z)) (PE), rxn35020; not balanced as written (CPDFORMERROR)
1,2-Diacyl-sn-glycerol (1-hexadecanoyl,2-(11Z)-octadecenoyl, 16:0/18:1(11Z)) + 1-(11Z)-octadecenoyl,2-hexadecanoyl-sn-glycerol 3-phosphate <=> 1-octadec-11-enoyl-sn-glycerol 3-phosphate + Triacylglycerol (16:0/18:1(11Z)/16:0)
  phospholipid: diacylglycerol acyltransferase (16:0), rxn35021; not balanced as written (CPDFORMERROR)
1,2-Diacyl-sn-glycerol (1-hexadecanoyl,2-(11Z)-octadecenoyl, 16:0/18:1(11Z)) + 1-(9Z)-octadecenoyl,2-hexadecanoyl-sn-glycerol 3-phosphate <=> 1-octadec-9-enoyl-sn-glycerol 3-phosphate + Triacylglycerol (16:0/18:1(11Z)/16:0)
  phospholipid: diacylglycerol acyltransferase (16:0), rxn35022; not balanced as written (CPDFORMERROR)
1,2-Diacyl-sn-glycerol (1-hexadecanoyl,2-(11Z)-octadecenoyl, 16:0/18:1(11Z)) + 1-hexadecanoyl,2-(11Z)-octadecenoyl-sn-glycerol 3-phosphate <=> 1-hexadecanoyl-sn-glycerol 3-phosphate + Triacylglycerol (16:0/18:1(11Z)/18:1(11Z))
  phospholipid: diacylglycerol acyltransferase (18:1(11Z)), rxn35023; not balanced as written (CPDFORMERROR)
1,2-Diacyl-sn-glycerol (1-hexadecanoyl,2-(11Z)-octadecenoyl, 16:0/18:1(11Z)) + 1-(11Z)-octadecenoyl,2-(11Z)-octadecenoyl-sn-glycerol 3-phosphate <=> 1-octadec-11-enoyl-sn-glycerol 3-phosphate + Triacylglycerol (16:0/18:1(11Z)/18:1(11Z))
  phospholipid: diacylglycerol acyltransferase (18:1(11Z)), rxn35024; not balanced as written (CPDFORMERROR)
1,2-Diacyl-sn-glycerol (1-hexadecanoyl,2-(11Z)-octadecenoyl, 16:0/18:1(11Z)) + 1-(9Z)-octadecenoyl,2-(11Z)-octadecenoyl-sn-glycerol 3-phosphate <=> 1-octadec-9-enoyl-sn-glycerol 3-phosphate + Triacylglycerol (16:0/18:1(11Z)/18:1(11Z))
  phospholipid: diacylglycerol acyltransferase (18:1(11Z)), rxn35025; not balanced as written (CPDFORMERROR)
1-Hexadecanoyl-2-(9Z-octadecenoyl)-sn-glycero-3-phosphate + 1,2-Diacyl-sn-glycerol (1-hexadecanoyl,2-(11Z)-octadecenoyl, 16:0/18:1(11Z)) <=> 1-hexadecanoyl-sn-glycerol 3-phosphate + Triacylglycerol (16:0/18:1(11Z)/18:1(9Z))
  phospholipid: diacylglycerol acyltransferase (18:1(9Z)), rxn35026; not balanced as written (CPDFORMERROR)
1,2-Diacyl-sn-glycerol (1-hexadecanoyl,2-(11Z)-octadecenoyl, 16:0/18:1(11Z)) + 1-octadecanoyl,2-(9Z)-octadecenoyl-sn-glycerol 3-phosphate <=> 1-octadecanoyl-sn-glycerol 3-phosphate + Triacylglycerol (16:0/18:1(11Z)/18:1(9Z))
  phospholipid: diacylglycerol acyltransferase (18:1(9Z)), rxn35027; not balanced as written (CPDFORMERROR)
1,2-Diacyl-sn-glycerol (1-hexadecanoyl,2-(11Z)-octadecenoyl, 16:0/18:1(11Z)) + 1-(11Z)-octadecenoyl,2-(9Z)-octadecenoyl-sn-glycerol 3-phosphate <=> 1-octadec-11-enoyl-sn-glycerol 3-phosphate + Triacylglycerol (16:0/18:1(11Z)/18:1(9Z))
  phospholipid: diacylglycerol acyltransferase (18:1(9Z)), rxn35028; not balanced as written (CPDFORMERROR)
1,2-Diacyl-sn-glycerol (1-hexadecanoyl,2-(11Z)-octadecenoyl, 16:0/18:1(11Z)) + 1,2-di-(9Z)-octadecenoyl-sn-glycerol 3-phosphate <=> 1-octadec-9-enoyl-sn-glycerol 3-phosphate + Triacylglycerol (16:0/18:1(11Z)/18:1(9Z))
  phospholipid: diacylglycerol acyltransferase (18:1(9Z)), rxn35029; not balanced as written (CPDFORMERROR)
1,2-Diacyl-sn-glycerol (1-hexadecanoyl,2-(9Z)-octadecenoyl, 16:0/18:1(9Z)) + 1-(11Z)-octadecenoyl,2-hexadecanoyl-sn-glycerol 3-phosphate <=> 1-octadec-11-enoyl-sn-glycerol 3-phosphate + Triacylglycerol (16:0/18:1(9Z)/16:0)
  phospholipid: diacylglycerol acyltransferase (16:0), rxn35030; not balanced as written (CPDFORMERROR)
1,2-Diacyl-sn-glycerol (1-hexadecanoyl,2-(9Z)-octadecenoyl, 16:0/18:1(9Z)) + 1-(9Z)-octadecenoyl,2-hexadecanoyl-sn-glycerol 3-phosphate <=> 1-octadec-9-enoyl-sn-glycerol 3-phosphate + Triacylglycerol (16:0/18:1(9Z)/16:0)
  phospholipid: diacylglycerol acyltransferase (16:0), rxn35031; not balanced as written (CPDFORMERROR)
1,2-Diacyl-sn-glycerol (1-hexadecanoyl,2-(9Z)-octadecenoyl, 16:0/18:1(9Z)) + 1-hexadecanoyl,2-(11Z)-octadecenoyl-sn-glycerol 3-phosphate <=> 1-hexadecanoyl-sn-glycerol 3-phosphate + Triacylglycerol (16:0/18:1(9Z)/18:1(11Z))
  phospholipid: diacylglycerol acyltransferase (18:1(11Z)), rxn35032; not balanced as written (CPDFORMERROR)
1,2-Diacyl-sn-glycerol (1-hexadecanoyl,2-(9Z)-octadecenoyl, 16:0/18:1(9Z)) + 1-(11Z)-octadecenoyl,2-(11Z)-octadecenoyl-sn-glycerol 3-phosphate <=> 1-octadec-11-enoyl-sn-glycerol 3-phosphate + Triacylglycerol (16:0/18:1(9Z)/18:1(11Z))
  phospholipid: diacylglycerol acyltransferase (18:1(11Z)), rxn35033; not balanced as written (CPDFORMERROR)
1,2-Diacyl-sn-glycerol (1-hexadecanoyl,2-(9Z)-octadecenoyl, 16:0/18:1(9Z)) + 1-(9Z)-octadecenoyl,2-(11Z)-octadecenoyl-sn-glycerol 3-phosphate <=> 1-octadec-9-enoyl-sn-glycerol 3-phosphate + Triacylglycerol (16:0/18:1(9Z)/18:1(11Z))
  phospholipid: diacylglycerol acyltransferase (18:1(11Z)), rxn35034; not balanced as written (CPDFORMERROR)
1-Hexadecanoyl-2-(9Z-octadecenoyl)-sn-glycero-3-phosphate + 1,2-Diacyl-sn-glycerol (1-hexadecanoyl,2-(9Z)-octadecenoyl, 16:0/18:1(9Z)) <=> 1-hexadecanoyl-sn-glycerol 3-phosphate + Triacylglycerol (16:0/18:1(9Z)/18:1(9Z))
  phospholipid: diacylglycerol acyltransferase (18:1(9Z)), rxn35035; not balanced as written (CPDFORMERROR)
1,2-Diacyl-sn-glycerol (1-hexadecanoyl,2-(9Z)-octadecenoyl, 16:0/18:1(9Z)) + 1-octadecanoyl,2-(9Z)-octadecenoyl-sn-glycerol 3-phosphate <=> 1-octadecanoyl-sn-glycerol 3-phosphate + Triacylglycerol (16:0/18:1(9Z)/18:1(9Z))
  phospholipid: diacylglycerol acyltransferase (18:1(9Z)), rxn35036; not balanced as written (CPDFORMERROR)
1,2-Diacyl-sn-glycerol (1-hexadecanoyl,2-(9Z)-octadecenoyl, 16:0/18:1(9Z)) + 1-(11Z)-octadecenoyl,2-(9Z)-octadecenoyl-sn-glycerol 3-phosphate <=> 1-octadec-11-enoyl-sn-glycerol 3-phosphate + Triacylglycerol (16:0/18:1(9Z)/18:1(9Z))
  phospholipid: diacylglycerol acyltransferase (18:1(9Z)), rxn35037; not balanced as written (CPDFORMERROR)
1,2-Diacyl-sn-glycerol (1-hexadecanoyl,2-(9Z)-octadecenoyl, 16:0/18:1(9Z)) + 1,2-di-(9Z)-octadecenoyl-sn-glycerol 3-phosphate <=> 1-octadec-9-enoyl-sn-glycerol 3-phosphate + Triacylglycerol (16:0/18:1(9Z)/18:1(9Z))
  phospholipid: diacylglycerol acyltransferase (18:1(9Z)), rxn35038; not balanced as written (CPDFORMERROR)
1,2-Diacyl-sn-glycerol (1-octadecanoyl,2-(9Z)-octadecenoyl, 18:0/18:1(9Z)) + 1-(11Z)-octadecenoyl,2-hexadecanoyl-sn-glycerol 3-phosphate <=> 1-octadec-11-enoyl-sn-glycerol 3-phosphate + Triacylglycerol (18:0/18:1(9Z)/16:0)
  phospholipid: diacylglycerol acyltransferase (16:0), rxn35039; not balanced as written (CPDFORMERROR)
1,2-Diacyl-sn-glycerol (1-octadecanoyl,2-(9Z)-octadecenoyl, 18:0/18:1(9Z)) + 1-(9Z)-octadecenoyl,2-hexadecanoyl-sn-glycerol 3-phosphate <=> 1-octadec-9-enoyl-sn-glycerol 3-phosphate + Triacylglycerol (18:0/18:1(9Z)/16:0)
  phospholipid: diacylglycerol acyltransferase (16:0), rxn35040; not balanced as written (CPDFORMERROR)
1,2-Diacyl-sn-glycerol (1-octadecanoyl,2-(9Z)-octadecenoyl, 18:0/18:1(9Z)) + 1-hexadecanoyl,2-(11Z)-octadecenoyl-sn-glycerol 3-phosphate <=> 1-hexadecanoyl-sn-glycerol 3-phosphate + Triacylglycerol (18:0/18:1(9Z)/18:1(11Z))
  phospholipid: diacylglycerol acyltransferase (18:1(11Z)), rxn35041; not balanced as written (CPDFORMERROR)
1,2-Diacyl-sn-glycerol (1-octadecanoyl,2-(9Z)-octadecenoyl, 18:0/18:1(9Z)) + 1-(11Z)-octadecenoyl,2-(11Z)-octadecenoyl-sn-glycerol 3-phosphate <=> 1-octadec-11-enoyl-sn-glycerol 3-phosphate + Triacylglycerol (18:0/18:1(9Z)/18:1(11Z))
  phospholipid: diacylglycerol acyltransferase (18:1(11Z)), rxn35042; not balanced as written (CPDFORMERROR)
1,2-Diacyl-sn-glycerol (1-octadecanoyl,2-(9Z)-octadecenoyl, 18:0/18:1(9Z)) + 1-(9Z)-octadecenoyl,2-(11Z)-octadecenoyl-sn-glycerol 3-phosphate <=> 1-octadec-9-enoyl-sn-glycerol 3-phosphate + Triacylglycerol (18:0/18:1(9Z)/18:1(11Z))
  phospholipid: diacylglycerol acyltransferase (18:1(11Z)), rxn35043; not balanced as written (CPDFORMERROR)
1-Hexadecanoyl-2-(9Z-octadecenoyl)-sn-glycero-3-phosphate + 1,2-Diacyl-sn-glycerol (1-octadecanoyl,2-(9Z)-octadecenoyl, 18:0/18:1(9Z)) <=> 1-hexadecanoyl-sn-glycerol 3-phosphate + Triacylglycerol (18:0/18:1(9Z)/18:1(9Z))
  phospholipid: diacylglycerol acyltransferase (18:1(9Z)), rxn35044; not balanced as written (CPDFORMERROR)
1,2-Diacyl-sn-glycerol (1-octadecanoyl,2-(9Z)-octadecenoyl, 18:0/18:1(9Z)) + 1-octadecanoyl,2-(9Z)-octadecenoyl-sn-glycerol 3-phosphate <=> 1-octadecanoyl-sn-glycerol 3-phosphate + Triacylglycerol (18:0/18:1(9Z)/18:1(9Z))
  phospholipid: diacylglycerol acyltransferase (18:1(9Z)), rxn35045; not balanced as written (CPDFORMERROR)
1,2-Diacyl-sn-glycerol (1-octadecanoyl,2-(9Z)-octadecenoyl, 18:0/18:1(9Z)) + 1-(11Z)-octadecenoyl,2-(9Z)-octadecenoyl-sn-glycerol 3-phosphate <=> 1-octadec-11-enoyl-sn-glycerol 3-phosphate + Triacylglycerol (18:0/18:1(9Z)/18:1(9Z))
  phospholipid: diacylglycerol acyltransferase (18:1(9Z)), rxn35046; not balanced as written (CPDFORMERROR)
1,2-Diacyl-sn-glycerol (1-octadecanoyl,2-(9Z)-octadecenoyl, 18:0/18:1(9Z)) + 1,2-di-(9Z)-octadecenoyl-sn-glycerol 3-phosphate <=> 1-octadec-9-enoyl-sn-glycerol 3-phosphate + Triacylglycerol (18:0/18:1(9Z)/18:1(9Z))
  phospholipid: diacylglycerol acyltransferase (18:1(9Z)), rxn35047; not balanced as written (CPDFORMERROR)
1,2-Diacyl-sn-glycerol (1,2-di-(11Z)-octadecenoyl, 18:1(11Z)/18:1(11Z)) + 1-(11Z)-octadecenoyl,2-hexadecanoyl-sn-glycerol 3-phosphate <=> 1-octadec-11-enoyl-sn-glycerol 3-phosphate + Triacylglycerol (18:1(11Z)/18:1(11Z)/16:0)
  phospholipid: diacylglycerol acyltransferase (16:0), rxn35048; not balanced as written (CPDFORMERROR)
1,2-Diacyl-sn-glycerol (1,2-di-(11Z)-octadecenoyl, 18:1(11Z)/18:1(11Z)) + 1-(9Z)-octadecenoyl,2-hexadecanoyl-sn-glycerol 3-phosphate <=> 1-octadec-9-enoyl-sn-glycerol 3-phosphate + Triacylglycerol (18:1(11Z)/18:1(11Z)/16:0)
  phospholipid: diacylglycerol acyltransferase (16:0), rxn35049; not balanced as written (CPDFORMERROR)
1,2-Diacyl-sn-glycerol (1,2-di-(11Z)-octadecenoyl, 18:1(11Z)/18:1(11Z)) + 1-hexadecanoyl,2-(11Z)-octadecenoyl-sn-glycerol 3-phosphate <=> 1-hexadecanoyl-sn-glycerol 3-phosphate + Triacylglycerol (18:1(11Z)/18:1(11Z)/18:1(11Z))
  phospholipid: diacylglycerol acyltransferase (18:1(11Z)), rxn35050; not balanced as written (CPDFORMERROR)
1,2-Diacyl-sn-glycerol (1,2-di-(11Z)-octadecenoyl, 18:1(11Z)/18:1(11Z)) + 1-(11Z)-octadecenoyl,2-(11Z)-octadecenoyl-sn-glycerol 3-phosphate <=> 1-octadec-11-enoyl-sn-glycerol 3-phosphate + Triacylglycerol (18:1(11Z)/18:1(11Z)/18:1(11Z))
  phospholipid: diacylglycerol acyltransferase (18:1(11Z)), rxn35051; not balanced as written (CPDFORMERROR)
1,2-Diacyl-sn-glycerol (1,2-di-(11Z)-octadecenoyl, 18:1(11Z)/18:1(11Z)) + 1-(9Z)-octadecenoyl,2-(11Z)-octadecenoyl-sn-glycerol 3-phosphate <=> 1-octadec-9-enoyl-sn-glycerol 3-phosphate + Triacylglycerol (18:1(11Z)/18:1(11Z)/18:1(11Z))
  phospholipid: diacylglycerol acyltransferase (18:1(11Z)), rxn35052; not balanced as written (CPDFORMERROR)
1-Hexadecanoyl-2-(9Z-octadecenoyl)-sn-glycero-3-phosphate + 1,2-Diacyl-sn-glycerol (1,2-di-(11Z)-octadecenoyl, 18:1(11Z)/18:1(11Z)) <=> 1-hexadecanoyl-sn-glycerol 3-phosphate + Triacylglycerol (18:1(11Z)/18:1(11Z)/18:1(9Z))
  phospholipid: diacylglycerol acyltransferase (18:1(9Z)), rxn35053; not balanced as written (CPDFORMERROR)
1,2-Diacyl-sn-glycerol (1,2-di-(11Z)-octadecenoyl, 18:1(11Z)/18:1(11Z)) + 1-octadecanoyl,2-(9Z)-octadecenoyl-sn-glycerol 3-phosphate <=> 1-octadecanoyl-sn-glycerol 3-phosphate + Triacylglycerol (18:1(11Z)/18:1(11Z)/18:1(9Z))
  phospholipid: diacylglycerol acyltransferase (18:1(9Z)), rxn35054; not balanced as written (CPDFORMERROR)
1,2-Diacyl-sn-glycerol (1,2-di-(11Z)-octadecenoyl, 18:1(11Z)/18:1(11Z)) + 1-(11Z)-octadecenoyl,2-(9Z)-octadecenoyl-sn-glycerol 3-phosphate <=> 1-octadec-11-enoyl-sn-glycerol 3-phosphate + Triacylglycerol (18:1(11Z)/18:1(11Z)/18:1(9Z))
  phospholipid: diacylglycerol acyltransferase (18:1(9Z)), rxn35055; not balanced as written (CPDFORMERROR)
1,2-Diacyl-sn-glycerol (1,2-di-(11Z)-octadecenoyl, 18:1(11Z)/18:1(11Z)) + 1,2-di-(9Z)-octadecenoyl-sn-glycerol 3-phosphate <=> 1-octadec-9-enoyl-sn-glycerol 3-phosphate + Triacylglycerol (18:1(11Z)/18:1(11Z)/18:1(9Z))
  phospholipid: diacylglycerol acyltransferase (18:1(9Z)), rxn35056; not balanced as written (CPDFORMERROR)
1,2-Diacyl-sn-glycerol (1-(11Z)-octadecenoyl,2-(9Z)-octadecenoyl, 18:1(11Z)/18:1(9Z)) + 1-(11Z)-octadecenoyl,2-hexadecanoyl-sn-glycerol 3-phosphate <=> 1-octadec-11-enoyl-sn-glycerol 3-phosphate + Triacylglycerol (18:1(11Z)/18:1(9Z)/16:0)
  phospholipid: diacylglycerol acyltransferase (16:0), rxn35057; not balanced as written (CPDFORMERROR)
1,2-Diacyl-sn-glycerol (1-(11Z)-octadecenoyl,2-(9Z)-octadecenoyl, 18:1(11Z)/18:1(9Z)) + 1-(9Z)-octadecenoyl,2-hexadecanoyl-sn-glycerol 3-phosphate <=> 1-octadec-9-enoyl-sn-glycerol 3-phosphate + Triacylglycerol (18:1(11Z)/18:1(9Z)/16:0)
  phospholipid: diacylglycerol acyltransferase (16:0), rxn35058; not balanced as written (CPDFORMERROR)
1,2-Diacyl-sn-glycerol (1-(11Z)-octadecenoyl,2-(9Z)-octadecenoyl, 18:1(11Z)/18:1(9Z)) + 1-hexadecanoyl,2-(11Z)-octadecenoyl-sn-glycerol 3-phosphate <=> 1-hexadecanoyl-sn-glycerol 3-phosphate + Triacylglycerol (18:1(11Z)/18:1(9Z)/18:1(11Z))
  phospholipid: diacylglycerol acyltransferase (18:1(11Z)), rxn35059; not balanced as written (CPDFORMERROR)
1,2-Diacyl-sn-glycerol (1-(11Z)-octadecenoyl,2-(9Z)-octadecenoyl, 18:1(11Z)/18:1(9Z)) + 1-(11Z)-octadecenoyl,2-(11Z)-octadecenoyl-sn-glycerol 3-phosphate <=> 1-octadec-11-enoyl-sn-glycerol 3-phosphate + Triacylglycerol (18:1(11Z)/18:1(9Z)/18:1(11Z))
  phospholipid: diacylglycerol acyltransferase (18:1(11Z)), rxn35060; not balanced as written (CPDFORMERROR)
1,2-Diacyl-sn-glycerol (1-(11Z)-octadecenoyl,2-(9Z)-octadecenoyl, 18:1(11Z)/18:1(9Z)) + 1-(9Z)-octadecenoyl,2-(11Z)-octadecenoyl-sn-glycerol 3-phosphate <=> 1-octadec-9-enoyl-sn-glycerol 3-phosphate + Triacylglycerol (18:1(11Z)/18:1(9Z)/18:1(11Z))
  phospholipid: diacylglycerol acyltransferase (18:1(11Z)), rxn35061; not balanced as written (CPDFORMERROR)
1-Hexadecanoyl-2-(9Z-octadecenoyl)-sn-glycero-3-phosphate + 1,2-Diacyl-sn-glycerol (1-(11Z)-octadecenoyl,2-(9Z)-octadecenoyl, 18:1(11Z)/18:1(9Z)) <=> 1-hexadecanoyl-sn-glycerol 3-phosphate + Triacylglycerol (18:1(11Z)/18:1(9Z)/18:1(9Z))
  phospholipid: diacylglycerol acyltransferase (18:1(9Z)), rxn35062; not balanced as written (CPDFORMERROR)
1,2-Diacyl-sn-glycerol (1-(11Z)-octadecenoyl,2-(9Z)-octadecenoyl, 18:1(11Z)/18:1(9Z)) + 1-octadecanoyl,2-(9Z)-octadecenoyl-sn-glycerol 3-phosphate <=> 1-octadecanoyl-sn-glycerol 3-phosphate + Triacylglycerol (18:1(11Z)/18:1(9Z)/18:1(9Z))
  phospholipid: diacylglycerol acyltransferase (18:1(9Z)), rxn35063; not balanced as written (CPDFORMERROR)
1,2-Diacyl-sn-glycerol (1-(11Z)-octadecenoyl,2-(9Z)-octadecenoyl, 18:1(11Z)/18:1(9Z)) + 1-(11Z)-octadecenoyl,2-(9Z)-octadecenoyl-sn-glycerol 3-phosphate <=> 1-octadec-11-enoyl-sn-glycerol 3-phosphate + Triacylglycerol (18:1(11Z)/18:1(9Z)/18:1(9Z))
  phospholipid: diacylglycerol acyltransferase (18:1(9Z)), rxn35064; not balanced as written (CPDFORMERROR)
1,2-Diacyl-sn-glycerol (1-(11Z)-octadecenoyl,2-(9Z)-octadecenoyl, 18:1(11Z)/18:1(9Z)) + 1,2-di-(9Z)-octadecenoyl-sn-glycerol 3-phosphate <=> 1-octadec-9-enoyl-sn-glycerol 3-phosphate + Triacylglycerol (18:1(11Z)/18:1(9Z)/18:1(9Z))
  phospholipid: diacylglycerol acyltransferase (18:1(9Z)), rxn35065; not balanced as written (CPDFORMERROR)
1,2-Diacyl-sn-glycerol (1-(9Z)-octadecenoyl,2-(11Z)-octadecenoyl, 18:1(9Z)/18:1(11Z)) + 1-(11Z)-octadecenoyl,2-hexadecanoyl-sn-glycerol 3-phosphate <=> 1-octadec-11-enoyl-sn-glycerol 3-phosphate + Triacylglycerol (18:1(9Z)/18:1(11Z)/16:0)
  phospholipid: diacylglycerol acyltransferase (16:0), rxn35066; not balanced as written (CPDFORMERROR)
1,2-Diacyl-sn-glycerol (1-(9Z)-octadecenoyl,2-(11Z)-octadecenoyl, 18:1(9Z)/18:1(11Z)) + 1-(9Z)-octadecenoyl,2-hexadecanoyl-sn-glycerol 3-phosphate <=> 1-octadec-9-enoyl-sn-glycerol 3-phosphate + Triacylglycerol (18:1(9Z)/18:1(11Z)/16:0)
  phospholipid: diacylglycerol acyltransferase (16:0), rxn35067; not balanced as written (CPDFORMERROR)
1,2-Diacyl-sn-glycerol (1-(9Z)-octadecenoyl,2-(11Z)-octadecenoyl, 18:1(9Z)/18:1(11Z)) + 1-hexadecanoyl,2-(11Z)-octadecenoyl-sn-glycerol 3-phosphate <=> 1-hexadecanoyl-sn-glycerol 3-phosphate + Triacylglycerol (18:1(9Z)/18:1(11Z)/18:1(11Z))
  phospholipid: diacylglycerol acyltransferase (18:1(11Z)), rxn35068; not balanced as written (CPDFORMERROR)
1,2-Diacyl-sn-glycerol (1-(9Z)-octadecenoyl,2-(11Z)-octadecenoyl, 18:1(9Z)/18:1(11Z)) + 1-(11Z)-octadecenoyl,2-(11Z)-octadecenoyl-sn-glycerol 3-phosphate <=> 1-octadec-11-enoyl-sn-glycerol 3-phosphate + Triacylglycerol (18:1(9Z)/18:1(11Z)/18:1(11Z))
  phospholipid: diacylglycerol acyltransferase (18:1(11Z)), rxn35069; not balanced as written (CPDFORMERROR)
1,2-Diacyl-sn-glycerol (1-(9Z)-octadecenoyl,2-(11Z)-octadecenoyl, 18:1(9Z)/18:1(11Z)) + 1-(9Z)-octadecenoyl,2-(11Z)-octadecenoyl-sn-glycerol 3-phosphate <=> 1-octadec-9-enoyl-sn-glycerol 3-phosphate + Triacylglycerol (18:1(9Z)/18:1(11Z)/18:1(11Z))
  phospholipid: diacylglycerol acyltransferase (18:1(11Z)), rxn35070; not balanced as written (CPDFORMERROR)
1-Hexadecanoyl-2-(9Z-octadecenoyl)-sn-glycero-3-phosphate + 1,2-Diacyl-sn-glycerol (1-(9Z)-octadecenoyl,2-(11Z)-octadecenoyl, 18:1(9Z)/18:1(11Z)) <=> 1-hexadecanoyl-sn-glycerol 3-phosphate + Triacylglycerol (18:1(9Z)/18:1(11Z)/18:1(9Z))
  phospholipid: diacylglycerol acyltransferase (18:1(9Z)), rxn35071; not balanced as written (CPDFORMERROR)
1,2-Diacyl-sn-glycerol (1-(9Z)-octadecenoyl,2-(11Z)-octadecenoyl, 18:1(9Z)/18:1(11Z)) + 1-octadecanoyl,2-(9Z)-octadecenoyl-sn-glycerol 3-phosphate <=> 1-octadecanoyl-sn-glycerol 3-phosphate + Triacylglycerol (18:1(9Z)/18:1(11Z)/18:1(9Z))
  phospholipid: diacylglycerol acyltransferase (18:1(9Z)), rxn35072; not balanced as written (CPDFORMERROR)
1,2-Diacyl-sn-glycerol (1-(9Z)-octadecenoyl,2-(11Z)-octadecenoyl, 18:1(9Z)/18:1(11Z)) + 1-(11Z)-octadecenoyl,2-(9Z)-octadecenoyl-sn-glycerol 3-phosphate <=> 1-octadec-11-enoyl-sn-glycerol 3-phosphate + Triacylglycerol (18:1(9Z)/18:1(11Z)/18:1(9Z))
  phospholipid: diacylglycerol acyltransferase (18:1(9Z)), rxn35073; not balanced as written (CPDFORMERROR)
1,2-Diacyl-sn-glycerol (1-(9Z)-octadecenoyl,2-(11Z)-octadecenoyl, 18:1(9Z)/18:1(11Z)) + 1,2-di-(9Z)-octadecenoyl-sn-glycerol 3-phosphate <=> 1-octadec-9-enoyl-sn-glycerol 3-phosphate + Triacylglycerol (18:1(9Z)/18:1(11Z)/18:1(9Z))
  phospholipid: diacylglycerol acyltransferase (18:1(9Z)), rxn35074; not balanced as written (CPDFORMERROR)
1,2-Diacyl-sn-glycerol (1,2-di-(9Z)-octadecenoyl, 18:1(9Z)/18:1(9Z)) + 1-(11Z)-octadecenoyl,2-hexadecanoyl-sn-glycerol 3-phosphate <=> 1-octadec-11-enoyl-sn-glycerol 3-phosphate + Triacylglycerol (18:1(9Z)/18:1(9Z)/16:0)
  phospholipid: diacylglycerol acyltransferase (16:0), rxn35075; not balanced as written (CPDFORMERROR)
1,2-Diacyl-sn-glycerol (1,2-di-(9Z)-octadecenoyl, 18:1(9Z)/18:1(9Z)) + 1-(9Z)-octadecenoyl,2-hexadecanoyl-sn-glycerol 3-phosphate <=> 1-octadec-9-enoyl-sn-glycerol 3-phosphate + Triacylglycerol (18:1(9Z)/18:1(9Z)/16:0)
  phospholipid: diacylglycerol acyltransferase (16:0), rxn35076; not balanced as written (CPDFORMERROR)
1,2-Diacyl-sn-glycerol (1,2-di-(9Z)-octadecenoyl, 18:1(9Z)/18:1(9Z)) + 1-hexadecanoyl,2-(11Z)-octadecenoyl-sn-glycerol 3-phosphate <=> 1-hexadecanoyl-sn-glycerol 3-phosphate + Triacylglycerol (18:1(9Z)/18:1(9Z)/18:1(11Z))
  phospholipid: diacylglycerol acyltransferase (18:1(11Z)), rxn35077; not balanced as written (CPDFORMERROR)